Text mining of the figure suggests these Homo sapiens genes: NPY, NPY1R, FOXO4

Caption: Schematic diagram for the proposed neuropeptide Y mediated cardiac hypertrophy signaling pathways. NPY was up-regulated in CH; NPY inactivation inhibited CH and improved cardiac function in CH rats; miR-216b mimic and FoxO4 siRNA attenuates cardiac hypertrophy in vitro and FoxO4 is a direct target of miR-216b; and NPY mediates CH in vitro through NPY1R/miR-216b/FoxO4 pathway.
Paper: Neuropeptide Y mediates cardiac hypertrophy through microRNA-216b/FoxO4 signaling pathway. Jinghao Wang, et al. Int J Med Sci. 2021;18(1):18-28. PMC7738963, F8
Pathway figure: Schematic diagram for the proposed neuropeptide Y mediated cardiac hypertrophy signaling pathways
